L-arginine biosynthesis in Neisseria mucosa

Class: Amino-acid biosynthesis

Sub-pathway: L-arginine from L-ornithine and carbamoyl phosphate
Step 1 of 3: Ornithine carbamoyltransferase, gene argF, UniProt Q01326, EC 2.1.3.3
  carbamoyl phosphate + L-ornithine = L-citrulline + phosphate + H(+) [RHEA:19513]
  Location: Cytoplasm
  Function: Reversibly catalyzes the transfer of the carbamoyl group from carbamoyl phosphate (CP) to the N(epsilon) atom of ornithine (ORN) to produce L-citrulline.
